MNXR177851: cis,cis-delta11,23-3-oxo-C42:2-[acyl-carrier protein] synthase

Reaction: O-[S-3-oxo-(11Z,23Z-dotetracontadienoylpantetheine)-4'-phosphoryl]-L-serine residue (MNXM11013) + CO2 (MNXM13) + Holo-ACP-Synthases (MNXM527166) = O-[S-(9Z,21Z-tetracontadienoylpantetheine)-4'-phosphoryl]-L-serine residue (MNXM11060) + Malonyl-acyl-carrierprotein- (MNXM731940)
Not balanced or not checked.
Compounds:
- O-[S-3-oxo-(11Z,23Z-dotetracontadienoylpantetheine)-4'-phosphoryl]-L-serine residue (MNXM11013; chebi:87890), C56H101N3O10PS*2, charge -1, SMILES [*]N[C@@H](COP(=O)([O-])OCC(C)(C)[C@@H](O)C(=O)NCCC(=O)NCCSC(=O)CC(=O)CCCCCCC/C=C\CCCCCCCCCC/C=C\CCCCCCCCCCCCCCCCCC)C([*])=O
- CO2 (MNXM13; chebi:16526), CO2, charge 0, SMILES O=C=O
- Holo-ACP-Synthases (MNXM527166; seedM:cpd27255)
- O-[S-(9Z,21Z-tetracontadienoylpantetheine)-4'-phosphoryl]-L-serine residue (MNXM11060; chebi:87889), C54H99N3O9PS*2, charge -1, SMILES [*]N[C@@H](COP(=O)([O-])OCC(C)(C)[C@@H](O)C(=O)NCCC(=O)NCCSC(=O)CCCCCCC/C=C\CCCCCCCCCC/C=C\CCCCCCCCCCCCCCCCCC)C([*])=O
- Malonyl-acyl-carrierprotein- (MNXM731940; seedM:cpd11492)
EC numbers: 2.3.1.179 (beta-ketoacyl-[acyl-carrier-protein] synthase II)

The same reaction in each source database:
- ModelSEED rxn26681 (cis,cis-delta11,23-3-oxo-C42:2-[acyl-carrier protein] synthase; RXN1G-580.c): Malonyl-acyl-carrierprotein- + a cis,cis-delta9,21-C40:2-[acp] = CO2 + Holo-ACP-Synthases + a cis,cis-delta11,23-3-oxo-C42:2-[acp]
